Candidate Homo sapiens genes, from OCR of the figure and alias matching: TGFB2, TGFB3, TGFB1, FGFR3, MAPK7

Caption: Schematic illustration of CCh-induced endogenous TGF-β1 signaling loop in COPD lung fibroblasts. Carbachol (CCh) induces ERK5 activation directly or indirectly through stimulating endogenous transforming growth factor-β1 (TGF-β1) release. Glycopyrronium (GLY) directly blocks CCh binding to its receptor, while indacaterol (IND) interrupts CCh signaling pathway or TGF-β1-induced ERK5 activation. Through these mechanisms, GLY plus IND blocked CCh- or TGF-β1-augmented collagen gel contraction and α-SMA expression
Paper: Combination of glycopyrronium and indacaterol inhibits carbachol-induced ERK5 signal in fibrotic processes. Yukiko Namba, et al. Respir Res. 2017;18:46. PMC5346259, Fig. 8
Pathway figure: Schematic illustration of CCh-induced endogenous TGFB1 signaling loop in COPD lung fibroblasts
